A biochemical reaction

Equation:
15,9'-dicis-Phytofluene + Plastoquinone <=> 9,15,9'-tricis-zeta-Carotene + Plastoquinol

Compounds:
Plastoquinone (C02061, C8H8O2(C5H8)n)
Plastoquinol (C16693, C8H10O2(C5H8)n)
9,15,9'-tricis-zeta-Carotene (C19764, C40H60)
15,9'-dicis-Phytofluene (C19765, C40H62)

Substrate-product pairs:
Plastoquinone / Plastoquinol (RC01002)
9,15,9'-tricis-zeta-Carotene / 15,9'-dicis-Phytofluene (RC03093)

Pathways:
Carotenoid biosynthesis (map00906)
Metabolic pathways (map01100)
Biosynthesis of secondary metabolites (map01110)

Modules:
Lycopene biosynthesis, geranylgeranyl-PP => lycopene (M00097)

Name of this reaction: 15,9'-dicis-phytofluene:plastoquinone oxidoreductase
KEGG reaction R09654

Enzymes:
15-cis-phytoene desaturase (EC 1.3.5.5)

Orthologs:
15-cis-phytoene desaturase (PDS, crtP, K02293): Arabidopsis PDS3

Cross-references:
RHEA: 46159
